Relations of Homo sapiens MON1A in Comparative Toxicogenomics Database, through Pathway Commons

MON1A is affected by 17beta-estradiol [PMID 31614463]; Aflatoxin B2 alpha [PMID 30157460]; FR900359 [PMID 37730182]; all-trans-retinoic acid [PMID 33167477]; aristolochic acid A [PMID 33212167]; benzo[a]pyrene [PMID 20127859, 27901495, 32234424]; caffeine [PMID 35688186]; cyclosporin A [PMID 25562108]; dioxygen [PMID 26516004]; doxorubicin [PMID 29803840]; methylarsonous acid [PMID 23487506]; paracetamol [PMID 22230336, 29067470]; sodium arsenite [PMID 34032870]; testosterone [PMID 33359661]; urethane [PMID 28818685].